MNXR96957: Cyanide transport via diffusion (extracellular to cytosol)

Reaction: hydrogen cyanide [side 1] = hydrogen cyanide [side 2]
Mass and charge balanced. Transport between compartments.
Compounds:
- hydrogen cyanide (MNXM727657; chebi:18407), CHN, charge 0, SMILES [H]C#N

The same reaction in each source database:
- BiGG CYANt (Cyanide transport via diffusion (extracellular to cytosol)): Hydrogen cyanide [cytosol] = Hydrogen cyanide [extracellular]
- BiGG CYANtex (Cyanide transport via diffusion (extracellular to periplasm)): Hydrogen cyanide [periplasm] = Hydrogen cyanide [extracellular]
- BiGG CYANtm (Cyanide transport via diffusion (mitochondrial)): Hydrogen cyanide [mitochondrion] = Hydrogen cyanide [cytosol]
- BiGG EX_cyan_e (Hydrogen cyanide exchange): Hydrogen cyanide [model boundary] = Hydrogen cyanide [extracellular]
- ModelSEED rxn08276 (Cyanide transport via diffusion (extracellular to periplasm); CYANtex; Cyanide transport via diffusion): HCN [inside] = HCN [outside]
- VMH CYANt: hydrogen cyanide [extracellular] => hydrogen cyanide [cytosol]
- VMH CYANtm: hydrogen cyanide [cytosol] => hydrogen cyanide [mitochondrion]
